Organism: Homo sapiens

Ligands in cell-cell communication lists:
Taurocholic acid: listed by MetaLinksDB; metabolite inhibition

Receptor: SLCO1C1
Protein name: Solute carrier organic anion transporter family member 1C1